Relations of Homo sapiens N-hydroxy-PhIP in Comparative Toxicogenomics Database, through Pathway Commons

N-hydroxy-PhIP is produced from PhIP.
N-hydroxy-PhIP reacts with PhIP.